11 reactions in ModelSEED biochemistry, ordered through shared intermediates.

1. rxn00255 | 4-carboxy-4-hydroxy-2-oxoadipate oxaloacetate-lyase (pyruvate-forming) | 4-Carboxy-4-hydroxy-2-oxoadipate <=> Pyruvate + Oxaloacetate | EC 4.1.3.17; dG'0 3.2 +/- 0.7 kcal/mol (eQuilibrator)
2. rxn00162 | oxaloacetate carboxy-lyase (pyruvate-forming) | Oxaloacetate + H+ => CO2 + Pyruvate | EC 1.1.1.38, 1.1.1.40, 4.1.1.112, 4.1.1.3; dG'0 -4.9 +/- 0.9 kcal/mol (Group contribution)
3. rxn03050 | R04399 | 4-Carboxy-4-hydroxy-2-oxoadipate <=> H2O + 4-Carboxy-2-hydroxy-cis,cis-muconate | EC 4.2.1.-, 4.2.1.83; dG'0 5.4 +/- 0.5 kcal/mol (eQuilibrator)
4. rxn16552 | 4-oxalomesaconate keto-enol-isomerase | 4-Oxalomesaconate <=> 4-Carboxy-2-hydroxy-cis,cis-muconate | EC 5.3.2.8, 5.3.3.16; dG'0 3.9 +/- 0.2 kcal/mol (eQuilibrator)
5. rxn03969 | vanillin:NAD oxidoreductase | H2O + NAD + Vanillin => NADH + 2 H+ + Vanillate | EC 1.2.1.67; dG'0 -8.5 +/- 0.4 kcal/mol (eQuilibrator)
6. rxn45294 | vanillate O-demethylase | Vanillate + THF-GLU-N <=> Protocatechuate
7. rxn01193 | Protocatechuate:oxygen 4,5-oxidoreductase (decyclizing) | O2 + Protocatechuate => H+ + 4-Carboxy-2-hydroxymuconate semialdehyde | EC 1.13.11.8
8. rxn03097 | 2-Hydroxy-2-hydropyrone-4,6-dicarboxylate lyase (decyclizing) | 4-Carboxy-2-hydroxymuconate semialdehyde => 2-Hydroxy-2-hydropyrone-4,6-dicarboxylate | EC 5.5.1.1
9. rxn02982 | 4-carboxy-2-hydroxymuconate semialdehyde hemiacetal:NADP+ 2-oxidoreductase | NADP + 2-Hydroxy-2-hydropyrone-4,6-dicarboxylate <=> NADPH + H+ + 2-Pyrone-4,6-dicarboxylate | EC 1.1.1.312, 1.2.1.45
10. rxn23791 | 2-pyrone-4,6-dicarboxylate hydrolase | H2O + 2-Pyrone-4,6-dicarboxylate => H+ + 4-Oxalomesaconate | EC 3.1.1.57
11. rxn23757 | RXN-2.c | Protocatechuate + 5-Methyltetrahydrofolate => Tetrahydrofolate + Vanillate

The MetaCyc pathway above is superpathway of vanillin and vanillate degradation.
Classes: Vanillin Degradation; Aromatic Compound Degradation; Degradation/Utilization/Assimilation
Contains: protocatechuate degradation I (meta-cleavage pathway); vanillin and vanillate degradation I